EC 2.6.1.12, alanine---oxo-acid transaminase (SABIO-RK enzyme)
Other names: L-alanine:2-oxo-acid aminotransferase; L-alanine-alpha-keto acid aminotransferase; leucine-alanine transaminase; alanine-keto acid aminotransferase; alanine-oxo acid aminotransferase
Class: Transferases > Transferring nitrogenous groups > Transaminases (aminotransferases)

Reactions measured:
- L-Alanine + Oxaloacetate <-> Pyruvate + L-Aspartate
- L-Alanine + 2-Oxo acid <-> Pyruvate + L-Amino acid
- Pyruvate + L-Tyrosine <-> L-Alanine + 3-(4-Hydroxyphenyl)pyruvate
- L-Alanine + 4-Methyl-2-oxopentanoate <-> Pyruvate + L-Leucine